avermectin B(1)a
Homo sapiens, Comparative Toxicogenomics Database, MeSH C022120

Effects on cell and tissue processes:
- [abamectin results in increased transepithelial transport] which results in increased secretion of avermectin B(1)a, in Caco-2 Cells (PMID 34417632)
- [Polysorbates co-treated with Emulsifying Agents] affects the reaction [[abamectin results in increased transepithelial transport] which results in increased secretion of avermectin B(1)a], in Caco-2 Cells (PMID 34417632)
